Compound: 5,12-Dihydroxanthommatin
KEGG compound C03476

## Properties
Formula: C20H15N3O8
Exact mass: 425.0859
Mol weight: 425.35

## Reactions
5,12-Dihydroxanthommatin + NAD+ <=> Xanthommatin + NADH + H+ (R03787, EC 1.3.1.41)

## Cross-references
PubChem: 6293
ChEBI: 16274
NIKKAJI: J2.742.659J
